Curated chemical-gene interactions, Comparative Toxicogenomics Database
Organism: Rattus norvegicus

Interactions in context:
- the compound inhibits the reaction [Galactose results in increased expression of CCN2 protein] (PMID 30367734)
- the compound inhibits the reaction [Galactose results in increased expression of FGF2 protein] (PMID 30367734)
- the compound inhibits the reaction [Galactose results in increased phosphorylation of MAPK1 protein] (PMID 30367734)
- the compound inhibits the reaction [Galactose results in increased phosphorylation of MAPK3 protein] (PMID 30367734)
- the compound inhibits the reaction [Galactose results in increased activity of MMP2 protein] (PMID 30367734)
- the compound inhibits the reaction [Galactose results in increased expression of and results in increased activity of MMP9 protein] (PMID 30367734)
- the compound inhibits the reaction [Galactose results in increased expression of PLAU protein] (PMID 30367734)
- the compound inhibits the reaction [Galactose results in increased expression of SP1 protein] (PMID 30367734)
- the compound inhibits the reaction [Galactose results in increased expression of TGFB1 protein] (PMID 30367734)

Effects on cell and tissue processes:
- the compound inhibits the reaction [Galactose results in increased collagen biosynthetic process], in Heart (PMID 30367734)

Compound: Alpinia oxyphylla fruit extract (MeSH C442779)
